# Corynantheal <=> Cinchonamine
KEGG reaction R08498

Equation
Corynantheal <=> Cinchonamine

Compounds
- Cinchonamine (C16727, C19H24N2O)
- Corynantheal (C16735, C19H22N2O)

Substrate-product pairs
- Cinchonamine / Corynantheal (RC02292)

Pathways
- Biosynthesis of various alkaloids (map00996)

Comment
- unclear reaction
- multi-step reaction
- incomplete reaction
